References for The Coptidis Rhizoma Extract Nano-Drug Delivery System (CR-ND) Family (TC 1.O.7)
============================================================

Zhao, J., Q. Zhao, J.Z. Lu, D. Ye, S. Mu, X.D. Yang, W.D. Zhang, and B.L. Ma. (2021). Natural Nano-Drug Delivery System in Extract with Modified Berberine Hydrochloride Pharmacokinetics. Int J Nanomedicine 16: 6297-6311.